MNXR172569: reaction in the MetaNetX namespace

Reaction: (-)-Thujol + NADP(+) = NADPH + (-)-alpha-thujone
Not balanced or not checked.
Compounds:
- (-)-Thujol (MNXM1100006; sabiorkM:30601)
- NADP(+) (MNXM5; chebi:58349), C21H25N7O17P3, charge -3, SMILES NC(=O)C1=CC=C[N+]([C@@H]2O[C@H](COP(=O)([O-])OP(=O)([O-])OC[C@H]3O[C@@H](N4C=NC5=C4N=CN=C5N)[C@H](OP(=O)([O-])[O-])[C@@H]3O)[C@@H](O)[C@H]2O)=C1
- NADPH (MNXM738702; chebi:57783), C21H26N7O17P3, charge -4, SMILES NC(=O)C1=CN([C@@H]2O[C@H](COP(=O)([O-])OP(=O)([O-])OC[C@H]3O[C@@H](N4C=NC5=C4N=CN=C5N)[C@H](OP(=O)([O-])[O-])[C@@H]3O)[C@@H](O)[C@H]2O)C=CC1
- (-)-alpha-thujone (MNXM739859; chebi:9577), C10H16O, charge 0, SMILES CC(C)[C@]12CC(=O)[C@H](C)[C@H]1C2
EC numbers: 1.1.1

The same reaction in each source database:
- SABIO-RK 14738: H+ + NADPH + (-)-alpha-Thujone = NADP+ + (-)-Thujol
